Automatic matches of the figure's words to Homo sapiens gene names (unchecked): SSB, SPR, PCNA
Automatic matches of the figure's words to Mus musculus gene names (unchecked): Ssb, Spr, Pcna

Caption: Scheme summarizing the differential effect of PARP-1 inhibition versus silencing on SSB repair via the BER pathway. The experimental evidence would suggest that SSB rejoining proceeds via the LPR sub-pathway when the SPR is deficient because of a lack of PARP-1. In contrast, inhibition of poly(ADP-ribosyl)ation in PARP-1-proficient cells was found to result in the accumulation of PARP-1 and PCNA in the vicinity of DNA damaged sites, with a tenfold reduction of the bulk rate of SSBR. This does not impact on radiosensitivity in the G1 phase of the cell cycle, probably because cells have enough time to perform SSB repair. However, under such conditions in S phase collision of unrepaired SSBs with replication forks results in a increase of radiosensitivity due to the formation of a large number of DSBs (reproduced with permission from [])
Paper: Targeting poly(ADP-ribose) polymerase activity for cancer therapy. Frédérique Mégnin-Chanet, et al. Cell Mol Life Sci. 2010 Nov;67(21):3649-3662. PMC2955921, F2
Pathway figure: Scheme summarizing the differential effect of PARP-1 inhibition versus silencing on SSB repair via the BER pathway
